Curated chemical-gene interactions, Comparative Toxicogenomics Database
Organism: Aedes aegypti

Interactions in context:
- PARA protein affects the susceptibility to the compound (PMID 29064635)

Compound: transfluthrin (MeSH C560613)
